transcription factor 7-like 1
KEGG ortholog K04490
Symbol: TCF7L1

[Pathways]
  Wnt signaling pathway (map04310)
  Hippo signaling pathway (map04390)
  Cadherin signaling (map04519)
  Adherens junction (map04520)
  Melanogenesis (map04916)
  Cushing syndrome (map04934)
  Alcoholic liver disease (map04936)
  Salmonella infection (map05132)
  Human papillomavirus infection (map05165)
  Kaposi sarcoma-associated herpesvirus infection (map05167)
  Pathways in cancer (map05200)
  Colorectal cancer (map05210)
  Endometrial cancer (map05213)
  Prostate cancer (map05215)
  Thyroid cancer (map05216)
  Basal cell carcinoma (map05217)
  Acute myeloid leukemia (map05221)
  Breast cancer (map05224)
  Hepatocellular carcinoma (map05225)
  Gastric cancer (map05226)
  Arrhythmogenic right ventricular cardiomyopathy (map05412)

[Functional classification]
  KEGG Orthology (KO) > Brite Hierarchies > Protein families: genetic information processing > Transcription factors
  Transcription factors > Eukaryotic type > beta-Scaffold factors with minor groove contacts > HMG TCF-1

[Genes in model organisms]
  Homo sapiens (human): TCF7L1
  Mus musculus (house mouse): Tcf7l1
  Rattus norvegicus (rat): Tcf7l1
  Danio rerio (zebrafish): tcf7l1a, tcf7l1b

[References]
  Arce L et al. Diversity of LEF/TCF action in development and disease. Oncogene 25:7492-504 (2006) doi:10.1038/sj.onc.1210056
  Castrop J et al. A gene family of HMG-box transcription factors with homology to TCF-1. Nucleic Acids Res 20:611 (1992) PMID:1741298
